Enzyme: 4-(gamma-L-glutamylamino)butanoyl-[BtrI acyl-carrier protein] monooxygenase
EC 1.14.14.13
Class: Oxidoreductases > Acting on paired donors, with incorporation or reduction of molecular oxygen > With reduced flavin or flavoprotein as one donor, and incorporation of one atom of oxygen into the other donor
Systematic name: 4-(gamma-L-glutamylamino)butanoyl-[BtrI acyl-carrier protein],FMNH2:oxygen oxidoreductase (2-hydroxylating)
Also called: btrO (gene name)

Reaction:
* 4-(gamma-L-glutamylamino)butanoyl-[BtrI acyl-carrier protein] + FMNH2 + O2 = 4-(gamma-L-glutamylamino)-(2S)-2-hydroxybutanoyl-[BtrI acyl-carrier protein] + FMN + H2O

Reactions in KEGG:
* 4-(gamma-L-Glutamylamino)butanoyl-[acp] + Reduced FMN + Oxygen <=> 4-(gamma-L-Glutamylamino)-(2S)-2-hydroxybutanoyl-[acp] + FMN + H2O (R08908)

Substrates:
* 4-(gamma-L-glutamylamino)butanoyl-[BtrI acyl-carrier protein]; FMNH2; O2

Products:
* 4-(gamma-L-glutamylamino)-(2S)-2-hydroxybutanoyl-[BtrI acyl-carrier protein]; FMN; H2O

Pathways:
* Neomycin, kanamycin and gentamicin biosynthesis (map00524)
* Biosynthesis of secondary metabolites (map01110)

Comment:
* Catalyses a step in the biosynthesis of the side chain of the aminoglycoside antibiotics of the butirosin family. FMNH2 is used as a free cofactor. Forms a complex with a dedicated NAD(P)H:FMN oxidoreductase. The enzyme is not able to hydroxylate free substrates, activation by the acyl-carrier protein is mandatory. Octanoyl-S-[BtrI acyl-carrier protein] is also accepted.

Orthologs:
* 4-(gamma-L-glutamylamino)butanoyl-[BtrI acyl-carrier protein] monooxygenase (btrO, K13561)

History:
* EC 1.14.14.13 created 2012

References:
* Li Y et al. Biosynthesis of the unique amino acid side chain of butirosin: possible protective-group chemistry in an acyl carrier protein-mediated pathway. Chem Biol 12:665-75 (2005) PMID:15975512
